Organism: Homo sapiens

Complexes listed under this subunit:
- [this subunit] x3 [PDB; PDB:3f22, PDB:3f21, PDB:9b84, PDB:5zup, PDB:5zu1, PDB:9b83, PDB:3irq, PDB:2acj]

Subunit: ADAR